Pathway: 1-deoxy-D-xylulose 5-phosphate biosynthesis
Organism: Lysinibacillus sphaericus (strain C3-41)

Class: Metabolic intermediate biosynthesis

Sub-pathway: 1-deoxy-D-xylulose 5-phosphate from D-glyceraldehyde 3-phosphate and pyruvate
Step 1 of 1: 1-deoxy-D-xylulose-5-phosphate synthase, gene dxs (Bsph_3509), UniProt B1HRX4, EC 2.2.1.7
  D-glyceraldehyde 3-phosphate + pyruvate + H(+) = 1-deoxy-D-xylulose 5-phosphate + CO2 [RHEA:12605]
  Cofactors: Mg(2+), thiamine diphosphate
  Function: Catalyzes the acyloin condensation reaction between C atoms 2 and 3 of pyruvate and glyceraldehyde 3-phosphate to yield 1-deoxy-D-xylulose-5-phosphate (DXP).
  Evidence for the pathway: by sequence model
